# mhqE to mhqD operon

Organism: Bacillus subtilis 168
Source: SubtiWiki

Genes in order:
1. mhqE (BSU_19570): dioxygenase/glyoxalase
2. mhqD (BSU_19560): unknown

Repressed by: mhqR
Sigma factor: sigA
